ECI2 (Homo sapiens): relations recorded in Recon X
These relations were computed from reaction records, so a cited paper may support only one of the underlying steps.

ECI2 catalyses a step that follows the step catalysed by ACAA1 [PMID 2303409, 7923814, 9568246, 9920399, 10407780, 10419495 and 6 more]; ACAA2 [PMID 7923814, 9568246, 9920399, 10407780]; ACADL [PMID 7775433, 8973539, 10407780, 11356167]; ACOX1 [PMID 2303409, 7775433, 8973539, 10407780, 10419495, 10709653 and 6 more]; ACOX2 [PMID 7775433, 10407780, 11356164]; ACOX3 [PMID 7775433, 8973539, 10407780, 11356164, 11356167]; ALDH1B1 [PMID 7775433, 11356164, 12654921]; ALDH2 [PMID 7775433, 11356164, 12654921]; ALDH3A2 [PMID 7775433, 11356164, 12654921]; ALDH7A1 [PMID 7775433, 11356164, 12654921]; ALDH9A1 [PMID 7775433, 11356164, 12654921]; DECR1 [PMID 7775433, 10407780]; DECR2 [PMID 2303409, 7775433, 10407780, 10419495, 11514237, 12054595]; ECH1 [PMID 7775433, 10407780]; ECHS1 [PMID 7775433, 7923814, 9568246, 9920399, 10407780]; ECI1 [PMID 7775433, 11356164]; HADH [PMID 7775433, 11356164]; HADHB [PMID 7775433, 7923814, 9568246, 9920399, 10407780]; HSD17B10 [PMID 7775433, 11356164]; HSD17B4 [PMID 2303409, 7775433, 10419495, 10709653, 11296696, 11330072 and 4 more]; TUBA8 [PMID 2303409, 7775433, 7923814, 9568246, 9920399, 10407780 and 10 more].
ECI2 catalyses a step that precedes the step catalysed by ACAA1 [PMID 2303409, 7876265, 7923814, 9568246, 9920399, 10407780 and 7 more]; ACAA2 [PMID 7775433, 7923814, 9568246, 9920399, 10407780, 11356164 and 2 more]; ACADL [PMID 7775433, 8973539, 10407780, 11356167]; ACOX1 [PMID 7775433, 8973539, 10407780, 11356167]; ACOX3 [PMID 7775433, 8973539, 10407780, 11356167]; ALDH1B1 [PMID 7775433, 11356164, 12654921]; ALDH2 [PMID 7775433, 11356164, 12654921]; ALDH3A2 [PMID 7775433, 11356164, 12654921]; ALDH7A1 [PMID 7775433, 11356164, 12654921]; ALDH9A1 [PMID 7775433, 11356164, 12654921]; DECR1 [PMID 7775433, 10407780]; DECR2 [PMID 7775433, 10407780, 12054595]; ECH1 [PMID 7775433, 10407780]; ECHS1 [PMID 1121275, 7775433, 7923814, 9568246, 9920399, 10407780 and 4 more]; HADH [PMID 7775433, 11356164, 20195903, 20490924]; HADHB [PMID 7775433, 7923814, 9568246, 9920399, 10407780]; HSD17B10 [PMID 7775433, 11356164]; HSD17B4 [PMID 2303409, 7775433, 7876265, 8902629, 9089413, 10419495 and 7 more]; TUBA8 [PMID 2303409, 7775433, 7876265, 7923814, 9568246, 9920399 and 11 more].
ECI2 controls consumption of (2-trans,6-cis)-dodeca-2,6-dienoyl-CoA [PMID 10407780]; (3Z,6Z)-dodecadienoyl-CoA [PMID 2303409, 10407780, 10419495]; cis-dodec-3-enoyl-CoA(4-) [PMID 2303409, 10419495]; trans-dec-2-enoyl-CoA(4-) [PMID 7775433, 11356164]; trans-dec-3-enoyl-CoA [PMID 7775433, 11356164].
ECI2 controls production of (2-trans,6-cis)-dodeca-2,6-dienoyl-CoA [PMID 2303409, 10407780, 10419495]; (3Z,6Z)-dodecadienoyl-CoA [PMID 10407780]; trans-dec-2-enoyl-CoA [PMID 2303409, 10419495]; trans-dec-2-enoyl-CoA(4-) [PMID 7775433, 11356164]; trans-dec-3-enoyl-CoA [PMID 7775433, 11356164]; trans-dodec-2-enoyl-CoA(4-) [PMID 2303409, 10419495]; trans-hex-2-enoyl-CoA [PMID 2303409, 10419495].